Equation: L-alanine = D-alanine
Left side:
- L-alanine [L-alanine zwitterion]: CHEBI:57972; formula C3H7NO2, charge 0; SMILES C[C@H]([NH3+])C(=O)[O-]
Right side:
- D-alanine [D-alanine zwitterion]: CHEBI:57416; formula C3H7NO2, charge 0; SMILES C[C@@H]([NH3+])C(=O)[O-]
Reaction SMILES (left to right): C[C@H]([NH3+])C(=O)[O-]>>C[C@@H]([NH3+])C(=O)[O-]
Status: approved, chemically balanced.
Specific form of: an L-alpha-amino acid = a D-alpha-amino acid (RHEA:18317)

Enzymes curated in Swiss-Prot (379 proteins, 356 organisms):
- Aeromonas hydrophila subsp. hydrophila (strain ATCC 7966 / DSM 30187 / BCRC 13018 / CCUG 14551 / JCM 1027 / KCTC 2358 / NCIMB 9240 / NCTC 8049): alr-1 (A0KH11; by sequence model); bsr (A0KLG5; experimental; PMID:24419381)
- Aquifex pyrophilus: alr (Q9RER4; experimental)
- Aspergillus avenaceus: aveF (A0A5N6TQK8; physiological direction left-to-right; experimental; PMID:40387549)
- Aspergillus violaceofuscus (strain CBS 115571): ungC (A0A2V5GUR2; experimental; PMID:36715406)
- Bacillus subtilis (strain 168): alr1 (P10725; by sequence model); racX (P32960; experimental; PMID:28894939); alr2 (P94494; by sequence model)
- Coccidioides immitis (strain RS) (Valley fever fungus): cocA (J3KAR5; physiological direction left-to-right; experimental; PMID:40387549)
- Cochliobolus carbonum (Maize leaf spot fungus) (Bipolaris zeicola): TOXG (Q9UW18; physiological direction left-to-right; experimental; PMID:10671527)
- Enterococcus gallinarum: vanT (Q9X3P3; experimental; PMID:10878136)
- Escherichia coli (strain K12): alr (P0A6B4; experimental; PMID:18434499); dadX (P29012)
- Geobacillus stearothermophilus (Bacillus stearothermophilus): alr (P10724; experimental; PMID:10079072, PMID:12203980, PMID:12741835)
- Mycobacterium avium: alr (Q9L888; experimental; PMID:11267762)
- Mycobacterium tuberculosis (strain ATCC 25618 / H37Rv): alr (P9WQA9; experimental; PMID:11267762)
- Penaeus monodon (Giant tiger prawn): (P83944; experimental; PMID:12431412)
- Peribacillus psychrosaccharolyticus (Bacillus psychrosaccharolyticus): alr (Q9S5V6; experimental; PMID:10080917)
- Pseudomonas aeruginosa (strain ATCC 15692 / DSM 22644 / CIP 104116 / JCM 14847 / LMG 12228 / 1C / PRS 101 / PAO1): dadX (Q9HTQ2; experimental; PMID:10977898); alr (Q9HUN4; experimental; PMID:10977898)
- Pseudomonas fluorescens: (P33162; experimental; PMID:7763424)
- Pseudomonas putida (Arthrobacter siderocapsulatus): bar (I6LNY0; experimental; PMID:22806802, PMID:23118975)
- Pseudomonas putida (strain ATCC 47054 / DSM 6125 / CFBP 8728 / NCIMB 11950 / KT2440): dadX (Q88CB2; experimental; PMID:23995642)
- Pseudomonas taetrolens: alr (B9WZ64; experimental; PMID:19300994); argR (I0J1I6; experimental; PMID:19300994, PMID:20564572)
- Pyrococcus horikoshii (strain ATCC 700860 / DSM 12428 / JCM 9974 / NBRC 100139 / OT-3): PH0782 (O58478; experimental; PMID:30038603)
- Salmonella typhimurium (strain LT2 / SGSC1412 / ATCC 700720): dadX (P06191; experimental; PMID:6391537); alr (P0A1A3; experimental; PMID:3524677)
- Schizosaccharomyces pombe (strain 972 / ATCC 24843) (Fission yeast): alr1 (O59828; experimental; PMID:11244061); alr2 (Q9P5N3)
- Shigella flexneri: alr (P0A6B5; experimental; PMID:11676496)
- Staphylococcus aureus (strain Mu50 / ATCC 700699): alr1 (P63479; experimental; PMID:22194336); alr2 (P63482; by sequence model)
- Thermotoga maritima (strain ATCC 43589 / DSM 3109 / JCM 10099 / NBRC 100826 / MSB8): aar (Q9X0Z7; physiological direction left-to-right; experimental; PMID:28640457)
- Uncinocarpus reesii (strain UAMH 1704) (Gymnoascus siglerae): uncE (C4JF76; physiological direction left-to-right; experimental; PMID:40387549)
- Vibrio cholerae serotype O1 (strain ATCC 39315 / El Tor Inaba N16961): bsrV (Q9KSE5; experimental; PMID:24419381); alr1 (Q9KUY6; experimental; PMID:24419381)
- Wolbachia pipientis wMel: aar (Q73GL9; physiological direction left-to-right; experimental; PMID:28640457)
- Acidiphilium cryptum (strain JF-5): alr (A5G2H9; by sequence model)
- Acidithiobacillus ferrooxidans (strain ATCC 23270 / DSM 14882 / CIP 104768 / NCIMB 8455) (Ferrobacillus ferrooxidans (strain ATCC 23270)): alr (B7J911; by sequence model)
- Acidithiobacillus ferrooxidans (strain ATCC 53993 / BNL-5-31) (Leptospirillum ferrooxidans (ATCC 53993)): alr (B5EP95; by sequence model)
- Acidovorax ebreus (strain TPSY) (Diaphorobacter sp. (strain TPSY)): alr (B9MAN2; by sequence model)
- Acidovorax sp. (strain JS42): alr (A1W2F6; by sequence model)
- Acinetobacter baumannii (strain SDF): alr (B0VNF6; by sequence model)
- Actinobacillus pleuropneumoniae serotype 5b (strain L20): alr (A3MYX4; by sequence model)
- Actinobacillus succinogenes (strain ATCC 55618 / DSM 22257 / CCUG 43843 / 130Z): alr (A6VP88; by sequence model)
- Agrobacterium fabrum (strain C58 / ATCC 33970) (Agrobacterium tumefaciens (strain C58)): alr (P58736); dadB (P58737)
- Albidiferax ferrireducens (strain ATCC BAA-621 / DSM 15236 / T118) (Rhodoferax ferrireducens): alr (Q221R3; by sequence model)
- Alcanivorax borkumensis (strain ATCC 700651 / DSM 11573 / NCIMB 13689 / SK2): alr (Q0VMG4; by sequence model)
- Aliarcobacter butzleri (strain RM4018) (Arcobacter butzleri): alr (A8ESX7; by sequence model)
- Aliivibrio salmonicida (strain LFI1238) (Vibrio salmonicida (strain LFI1238)): alr (B6ELK6; by sequence model)
- Alteromonas mediterranea (strain DSM 17117 / CIP 110805 / LMG 28347 / Deep ecotype): alr (B4S1A6; by sequence model)
- Anoxybacillus flavithermus (strain DSM 21510 / WK1): alr (B7GFP5; by sequence model)
- Aquifex aeolicus (strain VF5): alr (O67687; by sequence model)
- Aromatoleum aromaticum (strain DSM 19018 / LMG 30748 / EbN1) (Azoarcus sp. (strain EbN1)): alr (Q5P3K0; by sequence model)
- Aspergillus campestris (strain IBT 28561): ungC' (A0A2I1D2M7; by similarity)
- Azoarcus olearius: alr (A1KCI5; by sequence model)
- Beutenbergia cavernae (strain ATCC BAA-8 / DSM 12333 / CCUG 43141 / JCM 11478 / NBRC 16432 / NCIMB 13614 / HKI 0122): alr (C5BZY7; by sequence model)
- Bordetella avium (strain 197N): alr (Q2KXU7; by sequence model)
- Bordetella petrii (strain ATCC BAA-461 / DSM 12804 / CCUG 43448 / CIP 107267 / Se-1111R): alr (A9IU63; by sequence model)
- Borreliella burgdorferi (strain ATCC 35210 / DSM 4680 / CIP 102532 / B31) (Borrelia burgdorferi): alr (O51182; by sequence model)
- Borreliella burgdorferi (strain ZS7) (Borrelia burgdorferi): alr (B7J192; by sequence model)
- Brucella abortus (strain 2308): alr (Q2YIU9; by sequence model)
- Brucella canis (strain ATCC 23365 / NCTC 10854 / RM-666): alr (A9MCK3; by sequence model)
- Brucella melitensis biotype 1 (strain ATCC 23456 / CCUG 17765 / NCTC 10094 / 16M): alr (Q8YD03; by sequence model)
- Brucella ovis (strain ATCC 25840 / 63/290 / NCTC 10512): alr (A5VVI9; by sequence model)
- Brucella suis (strain ATCC 23445 / NCTC 10510): alr (A9WVT5; by sequence model)
- Brucella suis biovar 1 (strain 1330): alr (Q8FVC1; by sequence model)
- Burkholderia mallei (strain ATCC 23344): alr (Q62JA4; by sequence model)
- Burkholderia mallei (strain NCTC 10229): alr (A2SB51; by sequence model)
- Burkholderia mallei (strain NCTC 10247): alr (A3MKW5; by sequence model)
- Burkholderia mallei (strain SAVP1): alr (A1V591; by sequence model)
- Caldanaerobacter subterraneus subsp. tengcongensis (strain DSM 15242 / JCM 11007 / NBRC 100824 / MB4) (Thermoanaerobacter tengcongensis): alr2 (Q8R860; by sequence model); alr1 (Q8RAK6; by sequence model)
- Campylobacter concisus (strain 13826): alr (A7ZCL1; by sequence model)
- Campylobacter curvus (strain 525.92): alr (A7GZM8; by sequence model)
- Campylobacter jejuni (strain RM1221): alr (Q5HUQ3; by sequence model)
- Campylobacter jejuni subsp. doylei (strain ATCC BAA-1458 / RM4099 / 269.97): alr (A7H3E3; by sequence model)
- Campylobacter jejuni subsp. jejuni serotype O:2 (strain ATCC 700819 / NCTC 11168): alr (Q9PP26; by sequence model)
- Campylobacter jejuni subsp. jejuni serotype O:23/36 (strain 81-176): alr (A1VZN9; by sequence model)
- Campylobacter jejuni subsp. jejuni serotype O:6 (strain 81116 / NCTC 11828): alr (A8FLV4; by sequence model)
- Carboxydothermus hydrogenoformans (strain ATCC BAA-161 / DSM 6008 / Z-2901): alr (Q9F8I0; by sequence model)
- Caulobacter vibrioides (strain ATCC 19089 / CIP 103742 / CB 15) (Caulobacter crescentus): alr (Q9A7Q9; by sequence model)
- Cereibacter sphaeroides (strain ATCC 17023 / DSM 158 / JCM 6121 / CCUG 31486 / LMG 2827 / NBRC 12203 / NCIMB 8253 / ATH 2.4.1.) (Rhodobacter sphaeroides): alr (Q3J3L4; by sequence model)
- Cereibacter sphaeroides (strain ATCC 17025 / ATH 2.4.3) (Rhodobacter sphaeroides): alr (A4WRF5; by sequence model)
- Cereibacter sphaeroides (strain ATCC 17029 / ATH 2.4.9) (Rhodobacter sphaeroides): alr (A3PIR7; by sequence model)
- Cereibacter sphaeroides (strain KD131 / KCTC 12085) (Rhodobacter sphaeroides): alr (B9KQC8; by sequence model)
- Chlorobaculum tepidum (strain ATCC 49652 / DSM 12025 / NBRC 103806 / TLS) (Chlorobium tepidum): alr (Q8KB67; by sequence model)
- Chromohalobacter israelensis (strain ATCC BAA-138 / DSM 3043 / CIP 106854 / NCIMB 13768 / 1H11) (Chromohalobacter salexigens): alr (Q1QU82; by sequence model)
- Citrifermentans bemidjiense (strain ATCC BAA-1014 / DSM 16622 / JCM 12645 / Bem) (Geobacter bemidjiensis): alr (B5EBG2; by sequence model)
- Clostridium acetobutylicum (strain ATCC 824 / DSM 792 / JCM 1419 / IAM 19013 / LMG 5710 / NBRC 13948 / NRRL B-527 / VKM B-1787 / 2291 / W): alr2 (Q97DY9; by sequence model); alr1 (Q97LR2; by sequence model)
- Clostridium kluyveri (strain ATCC 8527 / DSM 555 / NBRC 12016 / NCIMB 10680 / K1): alr (A5N376; by sequence model)
- Clostridium novyi (strain NT): alr (A0PY95; by sequence model)
- Clostridium perfringens (strain 13 / Type A): alr (Q8XM22; by sequence model)
- Clostridium perfringens (strain ATCC 13124 / DSM 756 / JCM 1290 / NCIMB 6125 / NCTC 8237 / Type A): alr (Q0TSS9; by sequence model)
- Clostridium perfringens (strain SM101 / Type A): alr (Q0SUN0; by sequence model)
- Clostridium tetani (strain Massachusetts / E88): alr (Q890X1; by sequence model)
- Coprothermobacter proteolyticus (strain ATCC 35245 / DSM 5265 / OCM 4 / BT): alr (B5Y9T8; by sequence model)
- Corynebacterium efficiens (strain DSM 44549 / YS-314 / AJ 12310 / JCM 11189 / NBRC 100395): alr (Q8FS13; by sequence model)
- Corynebacterium glutamicum (strain ATCC 13032 / DSM 20300 / JCM 1318 / BCRC 11384 / CCUG 27702 / LMG 3730 / NBRC 12168 / NCIMB 10025 / NRRL B-2784 / 534): alr (Q8RSU9; by sequence model)
- Corynebacterium glutamicum (strain R): alr (A4QBT0; by sequence model)
- Coxiella burnetii (strain CbuG_Q212) (Coxiella burnetii (strain Q212)): alr (B6J0J1; by sequence model)
- Coxiella burnetii (strain CbuK_Q154) (Coxiella burnetii (strain Q154)): alr (B6J6U2; by sequence model)
- Coxiella burnetii (strain Dugway 5J108-111): alr (A9KFM0; by sequence model)
- Coxiella burnetii (strain RSA 331 / Henzerling II): alr (A9ND48; by sequence model)
- Coxiella burnetii (strain RSA 493 / Nine Mile phase I): alr (Q83D71; by sequence model)
- Cupriavidus metallidurans (strain ATCC 43123 / DSM 2839 / NBRC 102507 / CH34) (Ralstonia metallidurans): alr (Q1LNJ3; by sequence model)
- Cupriavidus necator (strain ATCC 17699 / DSM 428 / KCTC 22496 / NCIMB 10442 / H16 / Stanier 337) (Ralstonia eutropha): alr (Q0K9V9; by sequence model)
- Cupriavidus taiwanensis (strain DSM 17343 / BCRC 17206 / CCUG 44338 / CIP 107171 / LMG 19424 / R1) (Ralstonia taiwanensis (strain LMG 19424)): alr (B3R2F9; by sequence model)
- Cutibacterium acnes (strain DSM 16379 / KPA171202) (Propionibacterium acnes): alr (Q6A5H2; by sequence model)
- Deinococcus deserti (strain DSM 17065 / CIP 109153 / LMG 22923 / VCD115): alr (C1CVP5; by sequence model)
- Deinococcus geothermalis (strain DSM 11300 / CIP 105573 / AG-3a): alr (Q1IYK9; by sequence model)
- Deinococcus radiodurans (strain ATCC 13939 / DSM 20539 / JCM 16871 / CCUG 27074 / LMG 4051 / NBRC 15346 / NCIMB 9279 / VKM B-1422 / R1): alr (Q9RVE3; by sequence model)
- Delftia acidovorans (strain DSM 14801 / SPH-1): alr (A9BR02; by sequence model)
- Desulforamulus reducens (strain ATCC BAA-1160 / DSM 100696 / MI-1) (Desulfotomaculum reducens): alr (A4J8G6; by sequence model)
- Desulfosudis oleivorans (strain DSM 6200 / JCM 39069 / Hxd3) (Desulfococcus oleovorans): alr (A8ZRV0; by sequence model)
- Desulfovibrio desulfuricans (strain ATCC 27774 / DSM 6949 / MB): alr (B8J2K3; by sequence model)
- Dichelobacter nodosus (strain VCS1703A): alr (A5EW54; by sequence model)
- Dinoroseobacter shibae (strain DSM 16493 / NCIMB 14021 / DFL 12): alr (A8LRT3; by sequence model)
- Edwardsiella ictaluri (strain 93-146): alr (C5BCC5; by sequence model)
- Erwinia tasmaniensis (strain DSM 17950 / CFBP 7177 / CIP 109463 / NCPPB 4357 / Et1/99): alr (B2VJ52; by sequence model)
- Escherichia coli O157:H7: dadX (Q8X4I9); alr (Q8X5V2)
- Escherichia coli O6:H1 (strain CFT073 / ATCC 700928 / UPEC): dadX (P59237); alr (Q8FB20)
- Francisella philomiragia subsp. philomiragia (strain ATCC 25017 / CCUG 19701 / FSC 153 / O#319-036): alr (B0TYB0; by sequence model)
- Francisella tularensis subsp. holarctica (strain FTNF002-00 / FTA): alr (A7ND36; by sequence model)
- Francisella tularensis subsp. holarctica (strain LVS): alr (Q2A2P9; by sequence model)
- Francisella tularensis subsp. holarctica (strain OSU18): alr (Q0BL88; by sequence model)
- Francisella tularensis subsp. mediasiatica (strain FSC147): alr (B2SHB9; by sequence model)
- Francisella tularensis subsp. novicida (strain ATCC 15482 / CCUG 33449 / U112): alr (A0Q5X2; by sequence model)
- Francisella tularensis subsp. tularensis (strain FSC 198): alr (Q14IP6; by sequence model)
- Francisella tularensis subsp. tularensis (strain SCHU S4 / Schu 4): alr (Q5NH94; by sequence model)
- Francisella tularensis subsp. tularensis (strain WY96-3418): alr (A4IZ25; by sequence model)
- Frankia casuarinae (strain DSM 45818 / CECT 9043 / HFP020203 / CcI3): alr (Q2JFD6; by sequence model)
- Fusobacterium nucleatum subsp. nucleatum (strain ATCC 25586 / DSM 15643 / BCRC 10681 / CIP 101130 / JCM 8532 / KCTC 2640 / LMG 13131 / VPI 4355): alr (Q8RGA2; by sequence model)
- Geobacillus kaustophilus (strain HTA426): alr (Q5L3G4; by sequence model)
- Geobacter metallireducens (strain ATCC 53774 / DSM 7210 / GS-15): alr (Q39RJ8; by sequence model)
- Geobacter sp. (strain M21): alr (C6E5Z6; by sequence model)
- Geobacter sulfurreducens (strain ATCC 51573 / DSM 12127 / PCA): alr (Q74FK2; by sequence model)
- Haemophilus ducreyi (strain 35000HP / ATCC 700724): alr (Q7VNC9; by sequence model)
- Haemophilus influenzae (strain ATCC 51907 / DSM 11121 / KW20 / Rd): alr (P45257; by sequence model)
- Hahella chejuensis (strain KCTC 2396): alr (Q2SLB1; by sequence model)
- Halalkalibacterium halodurans (strain ATCC BAA-125 / DSM 18197 / FERM 7344 / JCM 9153 / C-125) (Bacillus halodurans): alr (Q9KFF9; by sequence model)
- Halorhodospira halophila (strain DSM 244 / SL1) (Ectothiorhodospira halophila (strain DSM 244 / SL1)): alr (A1WUS2; by sequence model)
- Halothermothrix orenii (strain H 168 / OCM 544 / DSM 9562): alr (B8D0W1; by sequence model)
- Hamiltonella defensa subsp. Acyrthosiphon pisum (strain 5AT): alr (C4K4C4; by sequence model)
- Helicobacter acinonychis (strain Sheeba): alr (Q17WC4; by sequence model)
- Helicobacter pylori (strain ATCC 700392 / 26695) (Campylobacter pylori): alr (O25595; by sequence model)
- Helicobacter pylori (strain DSM 105292 / G27): alr (B5Z7U5; by sequence model)
- Helicobacter pylori (strain HPAG1): alr (Q1CST1; by sequence model)
- Helicobacter pylori (strain J99 / ATCC 700824) (Campylobacter pylori J99): alr (Q9ZKQ9; by sequence model)
- Helicobacter pylori (strain P12): alr (B6JMG2; by sequence model)
- Helicobacter pylori (strain Shi470): alr (B2UU89; by sequence model)
- Jannaschia sp. (strain CCS1): alr (Q28RK6; by sequence model)
- Janthinobacterium sp. (strain Marseille) (Minibacterium massiliensis): alr (A6SY68; by sequence model)
- Klebsiella aerogenes (Enterobacter aerogenes): dadB (O30746)
- Lacticaseibacillus casei (strain BL23) (Lactobacillus casei): alr (B3WAR0; by sequence model)
- Lacticaseibacillus paracasei (strain ATCC 334 / BCRC 17002 / CCUG 31169 / CIP 107868 / KCTC 3260 / NRRL B-441) (Lactobacillus paracasei): alr (Q034T9; by sequence model)
- Lactiplantibacillus plantarum (strain ATCC BAA-793 / NCIMB 8826 / WCFS1) (Lactobacillus plantarum): alr (O08445; by sequence model)
- Lactobacillus acidophilus (strain ATCC 700396 / NCK56 / N2 / NCFM): alr (Q5FMB2; by sequence model)
- Lactobacillus delbrueckii subsp. bulgaricus (strain ATCC 11842 / DSM 20081 / BCRC 10696 / JCM 1002 / NBRC 13953 / NCIMB 11778 / NCTC 12712 / WDCM 00102 / Lb 14): alr (Q1GBP6; by sequence model)
- Lactobacillus delbrueckii subsp. bulgaricus (strain ATCC BAA-365 / Lb-18): alr (Q04C45; by sequence model)
- Lactobacillus gasseri (strain ATCC 33323 / DSM 20243 / BCRC 14619 / CIP 102991 / JCM 1131 / KCTC 3163 / NCIMB 11718 / NCTC 13722 / AM63): alr (Q046E7; by sequence model)
- Lactobacillus helveticus (strain DPC 4571): alr (A8YXI3; by sequence model)
- Lactococcus lactis subsp. cremoris (strain MG1363): alr (Q9RLU5; by sequence model)
- Lactococcus lactis subsp. cremoris (strain SK11): alr (Q030B4; by sequence model)
- Lactococcus lactis subsp. lactis (strain IL1403) (Streptococcus lactis): alr (Q9CH94; by sequence model)
- Laribacter hongkongensis (strain HLHK9): alr (C1DBE8; by sequence model)
- Latilactobacillus sakei subsp. sakei (strain 23K) (Lactobacillus sakei subsp. sakei): alr (Q38V64; by sequence model)
- Lawsonia intracellularis (strain PHE/MN1-00): alr (Q1MSD5; by sequence model)
- Legionella pneumophila (strain Corby): alr (A5IGG9; by sequence model)
- Legionella pneumophila (strain Lens): alr (Q5WYG1; by sequence model)
- Legionella pneumophila (strain Paris): alr (Q5X709; by sequence model)
- Legionella pneumophila subsp. pneumophila (strain Philadelphia 1 / ATCC 33152 / DSM 7513): alr (Q5ZXJ2; by sequence model)
- Leptospira interrogans serogroup Icterohaemorrhagiae serovar Lai (strain 56601): alr (Q8EX97; by sequence model)
- Leptospira interrogans serogroup Icterohaemorrhagiae serovar copenhageni (strain Fiocruz L1-130): alr (Q75FF2; by sequence model)
- Leptothrix cholodnii (strain ATCC 51168 / LMG 8142 / SP-6) (Leptothrix discophora (strain SP-6)): alr (B1Y2H6; by sequence model)
- Levilactobacillus brevis (strain ATCC 367 / BCRC 12310 / CIP 105137 / JCM 1170 / LMG 11437 / NCIMB 947 / NCTC 947) (Lactobacillus brevis): alr (Q03T06; by sequence model)
- Ligilactobacillus salivarius (strain UCC118) (Lactobacillus salivarius): alr (Q1WV14; by sequence model)
- Limosilactobacillus fermentum (strain NBRC 3956 / LMG 18251) (Lactobacillus fermentum): alr (B2GA65; by sequence model)
- Limosilactobacillus reuteri (Lactobacillus reuteri): alr (Q9FCV2; by sequence model)
- Limosilactobacillus reuteri (strain DSM 20016) (Lactobacillus reuteri): alr (A5VI51; by sequence model)
- Limosilactobacillus reuteri subsp. reuteri (strain JCM 1112) (Lactobacillus reuteri): alr (B2G5M9; by sequence model)
- Listeria innocua serovar 6a (strain ATCC BAA-680 / CLIP 11262): alr (Q92DC9; by sequence model)
- Listeria monocytogenes serotype 1/2a (strain 10403S): alr (G2K4Q7; by sequence model)
- Listeria monocytogenes serotype 4a (strain HCC23): alr (B8DG73; by sequence model)
- Listeria monocytogenes serotype 4b (strain CLIP80459): alr (C1L1F6; by sequence model)
- Listeria monocytogenes serotype 4b (strain F2365): alr (Q721S9; by sequence model)
- Listeria monocytogenes serovar 1/2a (strain ATCC BAA-679 / EGD-e): alr (P0DJL8; by sequence model)
- Listeria welshimeri serovar 6b (strain ATCC 35897 / DSM 20650 / CCUG 15529 / CIP 8149 / NCTC 11857 / SLCC 5334 / V8): alr (A0AH04; by sequence model)
- Macrococcoides caseolyticum (strain JCSC5402) (Macrococcus caseolyticus): alr (B9E8C3; by sequence model)
- Mannheimia succiniciproducens (strain KCTC 0769BP / MBEL55E): alr (Q65TC1; by sequence model)
- Marinobacter nauticus (strain ATCC 700491 / DSM 11845 / VT8) (Marinobacter aquaeolei): alr (A1U388; by sequence model)
- Marinomonas sp. (strain MWYL1): alr (A6W1F2; by sequence model)
- Mesorhizobium japonicum (strain LMG 29417 / CECT 9101 / MAFF 303099) (Mesorhizobium loti (strain MAFF 303099)): alr3 (Q981H7; by sequence model); alr (Q98A05); dadB (Q98F05)
- Methanococcus maripaludis (strain DSM 14266 / JCM 13030 / NBRC 101832 / S2 / LL): alr (Q6LX41; by sequence model)
- Methylacidiphilum infernorum (isolate V4) (Methylokorus infernorum (strain V4)): alr (B3DWZ0; by sequence model)
- Methylibium petroleiphilum (strain ATCC BAA-1232 / LMG 22953 / PM1): alr (A2SLS6; by sequence model)
- Methylobacillus flagellatus (strain ATCC 51484 / DSM 6875 / VKM B-1610 / KT): alr (Q1H1N8; by sequence model)
- Methylobacterium nodulans (strain LMG 21967 / CNCM I-2342 / ORS 2060): alr (B8IEC7; by sequence model)
- Methylobacterium sp. (strain 4-46): alr (B0UL34; by sequence model)
- Methylococcus capsulatus (strain ATCC 33009 / NCIMB 11132 / Bath): alr (Q607M5; by sequence model)
- Mycobacterium avium (strain 104): alr (A0QKR9; by sequence model)
- Mycobacterium bovis (strain ATCC BAA-935 / AF2122/97): alr (P0A4X3; by sequence model)
- Mycobacterium leprae (strain TN): alr (P38056; by sequence model)
- Mycobacterium tuberculosis (strain CDC 1551 / Oshkosh): alr (P9WQA8; by sequence model)
- Mycobacterium ulcerans (strain Agy99): alr (A0PME2; by sequence model)
- Mycolicibacterium smegmatis (Mycobacterium smegmatis): alr (P94967; by sequence model)
- Mycolicibacterium smegmatis (strain ATCC 700084 / mc(2)155) (Mycobacterium smegmatis): alr (A0QSR6; by sequence model)
- Mycolicibacterium vanbaalenii (strain DSM 7251 / JCM 13017 / BCRC 16820 / KCTC 9966 / NRRL B-24157 / PYR-1) (Mycobacterium vanbaalenii): alr (A1T566; by sequence model)
- Neisseria gonorrhoeae (strain ATCC 700825 / FA 1090): alr (Q5F788; by sequence model)
- Neisseria meningitidis serogroup A / serotype 4A (strain DSM 15465 / Z2491): alr (Q9JTA6; by sequence model)
- Neisseria meningitidis serogroup B (strain ATCC BAA-335 / MC58): alr (Q9JYC4; by sequence model)
- Neisseria meningitidis serogroup C / serotype 2a (strain ATCC 700532 / DSM 15464 / FAM18): alr (A1KV59; by sequence model)
- Nitratidesulfovibrio vulgaris (strain ATCC 29579 / DSM 644 / CCUG 34227 / NCIMB 8303 / VKM B-1760 / Hildenborough) (Desulfovibrio vulgaris): alr (Q72DH4; by sequence model)
- Nitratidesulfovibrio vulgaris (strain DP4) (Desulfovibrio vulgaris): alr (A1VF31; by sequence model)
- Nitratidesulfovibrio vulgaris (strain DSM 19637 / Miyazaki F) (Desulfovibrio vulgaris): alr (B8DRL1; by sequence model)
- Nitratiruptor sp. (strain SB155-2): alr (A6Q1W0; by sequence model)
- Nitrosococcus oceani (strain ATCC 19707 / BCRC 17464 / JCM 30415 / NCIMB 11848 / C-107): alr (Q3JEJ2; by sequence model)
- Nitrosomonas europaea (strain ATCC 19718 / CIP 103999 / KCTC 2705 / NBRC 14298): alr (Q82UR4; by sequence model)
- Nitrosomonas eutropha (strain DSM 101675 / C91 / Nm57): alr (Q0AFV7; by sequence model)
- Nitrosospira multiformis (strain ATCC 25196 / NCIMB 11849 / C 71): alr (Q2Y763; by sequence model)
- Nostoc sp. (strain PCC 7120 / SAG 25.82 / UTEX 2576): alr (Q8YU96; by sequence model)
- Oceanobacillus iheyensis (strain DSM 14371 / CIP 107618 / JCM 11309 / KCTC 3954 / HTE831): alr2 (Q8ELK1; by sequence model); alr1 (Q8ELR9; by sequence model)
- Paraburkholderia phytofirmans (strain DSM 17436 / LMG 22146 / PsJN) (Burkholderia phytofirmans): alr (B2T5L6; by sequence model)
- Paracidovorax citrulli (strain AAC00-1) (Acidovorax citrulli): alr (A1TIS2; by sequence model)
- Pasteurella multocida (strain Pm70): alr (Q9CNL5; by sequence model)
- Pectobacterium atrosepticum (strain SCRI 1043 / ATCC BAA-672) (Erwinia carotovora subsp. atroseptica): alr (Q3V7N2; by sequence model)
- Pectobacterium carotovorum subsp. carotovorum (strain PC1): alr (C6DE79; by sequence model)
- Pediococcus pentosaceus (strain ATCC 25745 / CCUG 21536 / LMG 10740 / 183-1w): alr (Q03DZ2; by sequence model)
- Pelotomaculum thermopropionicum (strain DSM 13744 / JCM 10971 / SI): alr (A5D4I1; by sequence model)
- Photobacterium profundum (strain SS9): alr (Q3V7I5; by sequence model)
- Piscirickettsia salmonis: alr (Q9F9L1)
- Polaromonas naphthalenivorans (strain CJ2): alr (A1VIH8; by sequence model)
- Polaromonas sp. (strain JS666 / ATCC BAA-500): alr (Q12H34; by sequence model)
- Prochlorococcus marinus (strain SARG / CCMP1375 / SS120): alr (Q7V9Z2; by sequence model)
- Pseudoalteromonas atlantica (strain T6c / ATCC BAA-1087): alr (Q15NL4; by sequence model)
- Pseudomonas entomophila (strain DSM 28517 / CCUG 61470 / CECT 7985 / L48): alr (Q1I2V7; by sequence model)
- Pseudomonas fluorescens (strain ATCC BAA-477 / NRRL B-23932 / Pf-5): alr (Q4K3T9; by sequence model)
- Pseudomonas savastanoi pv. phaseolicola (strain 1448A / Race 6) (Pseudomonas syringae pv. phaseolicola (strain 1448A / Race 6)): alr (Q48PY9; by sequence model)
- Pseudomonas syringae pv. syringae (strain B728a): alr (Q4ZZW2; by sequence model)
- Psychrobacter sp. (strain PRwf-1): alr (A5WDJ3; by sequence model)
- Ralstonia nicotianae (strain ATCC BAA-1114 / GMI1000) (Ralstonia solanacearum): alr (Q8XZM4; by sequence model)
- Ralstonia pickettii (strain 12J): alr (B2UAX2; by sequence model)
- Rhizobium johnstonii (strain DSM 114642 / LMG 32736 / 3841) (Rhizobium leguminosarum bv. viciae): dadX (Q9RAE7)
- Rhizobium meliloti (strain 1021) (Ensifer meliloti) (Sinorhizobium meliloti): alr (Q92R07; by sequence model)
- Rhodospirillum rubrum (strain ATCC 11170 / ATH 1.1.1 / DSM 467 / LMG 4362 / NCIMB 8255 / S1): alr (Q2RXD1; by sequence model)
- Rickettsia africae (strain ESF-5): alr (C3PMD1; by sequence model)
- Rickettsia akari (strain Hartford): alr (A8GM54; by sequence model)
- Rickettsia bellii (strain RML369-C): alr (Q1RGU4; by sequence model)
- Rickettsia canadensis (strain McKiel): alr (A8EXF8; by sequence model)
- Rickettsia conorii (strain ATCC VR-613 / Malish 7): alr (Q92JD9; by sequence model)
- Rickettsia felis (strain ATCC VR-1525 / URRWXCal2) (Rickettsia azadi): alr (Q4UNC8; by sequence model)
- Rickettsia peacockii (strain Rustic): alr (C4K1B0; by sequence model)
- Rickettsia prowazekii (strain Madrid E): alr (Q9ZE52; by sequence model)
- Rickettsia rickettsii (strain Iowa): alr (B0BW55; by sequence model)
- Rickettsia rickettsii (strain Sheila Smith): alr (A8GQR1; by sequence model)
- Rickettsia typhi (strain ATCC VR-144 / Wilmington): alr (Q68XW3; by sequence model)
- Roseobacter denitrificans (strain ATCC 33942 / OCh 114) (Erythrobacter sp. (strain OCh 114)) (Roseobacter denitrificans): alr (Q163V1; by sequence model)
- Ruegeria sp. (strain TM1040) (Silicibacter sp.): alr (Q1GFQ4; by sequence model)
- Salinispora arenicola (strain CNS-205): alr (A8M4B3; by sequence model)
- Salinispora tropica (strain ATCC BAA-916 / DSM 44818 / JCM 13857 / NBRC 105044 / CNB-440): alr (A4XBI0; by sequence model)
- Salmonella typhi: alr (P0A1A4); alr3 (Q8Z300; by sequence model); dadX (Q8Z688)
- Shewanella amazonensis (strain ATCC BAA-1098 / SB2B): alr (A1SA53; by sequence model)
- Shewanella baltica (strain OS155 / ATCC BAA-1091): alr (A3D8P9; by sequence model)
- Shewanella baltica (strain OS185): alr (A6WJ85; by sequence model)
- Shewanella baltica (strain OS195): alr (A9L126; by sequence model)
- Shewanella baltica (strain OS223): alr (B8E9P2; by sequence model)
- Shewanella denitrificans (strain OS217 / ATCC BAA-1090 / DSM 15013): alr (Q12RW2; by sequence model)
- Shewanella frigidimarina (strain NCIMB 400): alr (Q07XT3; by sequence model)
- Shewanella loihica (strain ATCC BAA-1088 / PV-4): alr (A3QI45; by sequence model)
- Shewanella oneidensis (strain ATCC 700550 / JCM 31522 / CIP 106686 / LMG 19005 / NCIMB 14063 / MR-1): alr (Q8EAI6; by sequence model)
- Shewanella pealeana (strain ATCC 700345 / ANG-SQ1): alr (A8H8K6; by sequence model)
- Shewanella piezotolerans (strain WP3 / JCM 13877): alr (B8CIQ9; by sequence model)
- Shewanella putrefaciens (strain CN-32 / ATCC BAA-453): alr (A4Y3F6; by sequence model)
- Shewanella sediminis (strain HAW-EB3): alr (A8FRA1; by sequence model)
- Shewanella sp. (strain ANA-3): alr (A0KT33; by sequence model)
- Shewanella sp. (strain MR-4): alr (Q0HF52; by sequence model)
- Shewanella sp. (strain MR-7): alr (Q0HYW0; by sequence model)
- Shewanella sp. (strain W3-18-1): alr (A1RNI3; by sequence model)
- Shewanella woodyi (strain ATCC 51908 / MS32): alr (B1KHY4; by sequence model)
- Shigella boydii: alr (P0A6B6)
- Shigella boydii serotype 18 (strain CDC 3083-94 / BS512): alr (B2TX62; by sequence model)
- Shigella boydii serotype 4 (strain Sb227): alr (Q31TW1; by sequence model)
- Shigella dysenteriae: alr (Q932V0)
- Shigella dysenteriae serotype 1 (strain Sd197): alr (Q327W0; by sequence model)
- Shigella sonnei: alr (Q93HP9)
- Sodalis glossinidius (strain morsitans): alr (Q2NTA8; by sequence model)
- Sorangium cellulosum (strain So ce56) (Polyangium cellulosum (strain So ce56)): alr (A9ESU7; by sequence model)
- Staphylococcus aureus (strain COL): alr1 (Q5HED1; by sequence model); alr2 (Q5HG21; by sequence model)
- Staphylococcus aureus (strain MRSA252): alr1 (Q6GF03; by sequence model)
- Staphylococcus aureus (strain MSSA476): alr1 (Q6G7N9; by sequence model)
- Staphylococcus aureus (strain MW2): alr1 (P63481; by sequence model)
- Staphylococcus aureus (strain N315): alr1 (P63480; by sequence model); alr2 (P63483; by sequence model)
- Staphylococcus aureus (strain NCTC 8325 / PS 47): alr2 (Q9EZ08; by sequence model); alr1 (Q9ZAH5; by sequence model)
- Staphylococcus aureus (strain Newman): alr (A6QIR5; by sequence model)
- Staphylococcus aureus (strain USA300): alr (Q2FF55; by sequence model)
- Staphylococcus carnosus (strain TM300): alr (B9DMI9; by sequence model)
- Staphylococcus epidermidis (strain ATCC 12228 / FDA PCI 1200): alr (Q8CNK7; by sequence model)
- Staphylococcus epidermidis (strain ATCC 35984 / DSM 28319 / BCRC 17069 / CCUG 31568 / BM 3577 / RP62A): alr (Q5HME5; by sequence model)
- Staphylococcus saprophyticus subsp. saprophyticus (strain ATCC 15305 / DSM 20229 / NCIMB 8711 / NCTC 7292 / S-41): alr (Q49Z24; by sequence model)
- Streptococcus agalactiae serotype III (strain NEM316): alr (Q8E3M9; by sequence model)
- Streptococcus agalactiae serotype Ia (strain ATCC 27591 / A909 / CDC SS700): alr (Q3JZK5; by sequence model)
- Streptococcus agalactiae serotype V (strain ATCC BAA-611 / 2603 V/R): alr (Q8DY10; by sequence model)
- Streptococcus equi subsp. equi (strain 4047): alr (C0M6I5; by sequence model)
- Streptococcus equi subsp. zooepidemicus (strain H70): alr (C0MEB7; by sequence model)
- Streptococcus equi subsp. zooepidemicus (strain MGCS10565): alr (B4U178; by sequence model)
- Streptococcus gordonii (strain Challis / ATCC 35105 / BCRC 15272 / CH1 / DL1 / V288): alr (A8AVC4; by sequence model)
- Streptococcus mutans serotype c (strain ATCC 700610 / UA159): alr (Q8DSF4; by sequence model)
- Streptococcus pneumoniae (strain 70585): alr (C1C8T6; by sequence model)
- Streptococcus pneumoniae (strain ATCC 700669 / Spain 23F-1): alr (B8ZMG1; by sequence model)
- Streptococcus pneumoniae (strain ATCC BAA-255 / R6): alr (P0A2W9; by sequence model)
- Streptococcus pneumoniae (strain Hungary19A-6): alr (B1I755; by sequence model)
- Streptococcus pneumoniae (strain JJA): alr (C1CFR7; by sequence model)
- Streptococcus pneumoniae (strain P1031): alr (C1CM34; by sequence model)
- Streptococcus pneumoniae (strain Taiwan19F-14): alr (C1CSV9; by sequence model)
- Streptococcus pneumoniae serotype 19F (strain G54): alr (B5E745; by sequence model)
- Streptococcus pneumoniae serotype 2 (strain D39 / NCTC 7466): alr (Q04J74; by sequence model)
- Streptococcus pneumoniae serotype 4 (strain ATCC BAA-334 / TIGR4): alr (P0A2W8; by sequence model)
- Streptococcus pyogenes serotype M1: alr (Q99Y98; by sequence model)
- Streptococcus pyogenes serotype M12 (strain MGAS2096): alr (Q1JA50; by sequence model)
- Streptococcus pyogenes serotype M12 (strain MGAS9429): alr (Q1JKA0; by sequence model)
- Streptococcus pyogenes serotype M18 (strain MGAS8232): alr (Q8NZK4; by sequence model)
- Streptococcus pyogenes serotype M2 (strain MGAS10270): alr (Q1JF94; by sequence model)
- Streptococcus pyogenes serotype M28 (strain MGAS6180): alr (Q48RM8; by sequence model)
- Streptococcus pyogenes serotype M3 (strain ATCC BAA-595 / MGAS315): alr (P0CZ56; by sequence model)
- Streptococcus pyogenes serotype M3 (strain SSI-1): alr (P0CZ57; by sequence model)
- Streptococcus pyogenes serotype M4 (strain MGAS10750): alr (Q1J545; by sequence model)
- Streptococcus pyogenes serotype M49 (strain NZ131): alr (B5XI21; by sequence model)
- Streptococcus pyogenes serotype M5 (strain Manfredo): alr (A2RCT3; by sequence model)
- Streptococcus pyogenes serotype M6 (strain ATCC BAA-946 / MGAS10394): alr (Q5XAA4; by sequence model)
- Streptococcus suis (strain 05ZYH33): alr (A4VXD9; by sequence model)
- Streptococcus suis (strain 98HAH33): alr (A4W3N5; by sequence model)
- Streptococcus thermophilus (strain ATCC BAA-250 / LMG 18311): alr (Q5M2S7; by sequence model)
- Streptococcus thermophilus (strain ATCC BAA-491 / LMD-9): alr (Q03IX8; by sequence model)
- Streptococcus thermophilus (strain CNRZ 1066): alr (Q5LY71; by sequence model)
- Streptococcus uberis (strain ATCC BAA-854 / 0140J): alr (B9DVI3; by sequence model)
- Streptomyces coelicolor (strain ATCC BAA-471 / A3(2) / M145): alr (O86786; by sequence model)
- Stutzerimonas stutzeri (strain A1501) (Pseudomonas stutzeri): alr (A4VQM5; by sequence model)
- Sulfurovum sp. (strain NBC37-1): alr (A6QC54; by sequence model)
- Symbiobacterium thermophilum (strain DSM 24528 / JCM 14929 / IAM 14863 / T): alr (Q67K79; by sequence model)
- Synechocystis sp. (strain ATCC 27184 / PCC 6803 / Kazusa): alr (P54918; by sequence model)
- Syntrophobacter fumaroxidans (strain DSM 10017 / MPOB): alr (A0LFQ9; by sequence model)
- Thermobifida fusca (strain YX): alr (Q47LN3; by sequence model)
- Thermodesulfovibrio yellowstonii (strain ATCC 51303 / DSM 11347 / YP87): alr (B5YIM9; by sequence model)
- Thioalkalivibrio sulfidiphilus (strain HL-EbGR7): alr (B8GNS7; by sequence model)
- Thiobacillus denitrificans (strain ATCC 25259 / T1): alr (Q3SH36; by sequence model)
- Treponema denticola (strain ATCC 35405 / DSM 14222 / CIP 103919 / JCM 8153 / KCTC 15104): alr (Q73NQ7; by sequence model)
- Treponema pallidum (strain DSM 117211 / Nichols): alr (Q56346; by sequence model)
- Treponema pallidum subsp. pallidum (strain SS14): alr (B2S3S0; by sequence model)
- Variovorax paradoxus (strain S110): alr (C5CX88; by sequence model)
- Verminephrobacter eiseniae (strain EF01-2): alr (A1WQY3; by sequence model)
- Vesicomyosocius okutanii subsp. Calyptogena okutanii (strain HA): alr (A5CWE3; by sequence model)
- Vibrio atlanticus (strain LGP32) (Vibrio splendidus (strain Mel32)): alr (B7VI70; by sequence model)
- Vibrio parahaemolyticus serotype O3:K6 (strain RIMD 2210633): alr (Q87L78; by sequence model)
- Vibrio vulnificus (strain CMCP6): alr (Q8DCL0; by sequence model)
- Vibrio vulnificus (strain YJ016): alr (Q7MH94; by sequence model)
- Wigglesworthia glossinidia brevipalpis: alr (Q8D2H8; by sequence model)
- Xanthomonas campestris pv. campestris (strain 8004): alr (Q4UQB5; by sequence model)
- Xanthomonas campestris pv. campestris (strain ATCC 33913 / DSM 3586 / NCPPB 528 / LMG 568 / P 25): alr (Q8P4R0; by sequence model)
- Xanthomonas citri pv. citri (strain 306): alr (Q8PGD0; by sequence model)
- Xanthomonas euvesicatoria pv. vesicatoria (strain 85-10) (Xanthomonas campestris pv. vesicatoria): alr (Q3BNX4; by sequence model)
- Xanthomonas oryzae pv. oryzae (strain KACC10331 / KXO85): alr (Q5H522; by sequence model)
- Xanthomonas oryzae pv. oryzae (strain MAFF 311018): alr (Q2P7U1; by sequence model)
- Xylella fastidiosa (strain 9a5c): alr (Q9PF26; by sequence model)
- Xylella fastidiosa (strain Temecula1 / ATCC 700964): alr (Q87AK1; by sequence model)
- Yersinia pestis: alr (Q8ZJ10; by sequence model)
- Yersinia pestis bv. Antiqua (strain Angola): alr (A9QYT2; by sequence model)

Literature: PMID:10671527, PMID:22194336, PMID:12203980, PMID:22806802, PMID:11676496, PMID:10080917, PMID:10878136, PMID:11267762, PMID:10977898, PMID:24419381, PMID:3524677, PMID:6391537, PMID:19300994, PMID:10079072, PMID:7763424, PMID:18434499

Enzyme classification: EC 5.1.1.1, alanine racemase
Gene Ontology function: GO:0008784 alanine racemase activity
Cross-references: M-CSA M0213; EcoCyc ALARACECAT-RXN; MetaCyc ALARACECAT-RXN; KEGG R00401
Rhea entry RHEA:20249.
